Curated chemical-gene interactions, Comparative Toxicogenomics Database
Organism: Homo sapiens

The compound results in decreased activity of protein:
- ABCB1, ABCC1 (PMID 25865432)

The compound results in decreased expression of protein:
- AKT1, SQSTM1 (PMID 30958899)

The compound results in increased activity of protein:
- CASP3 (PMID 30958899)

Interactions in context:
- the compound inhibits the reaction [ABCB1 protein results in increased transport of bisbenzimide ethoxide trihydrochloride] (PMID 25865432)
- the compound inhibits the reaction [ABCC1 protein results in increased transport of bisbenzimide ethoxide trihydrochloride] (PMID 25865432)
- the compound inhibits the reaction [Chenodeoxycholic Acid results in increased activity of NR1H4 protein] (PMID 25257666)
- the compound inhibits the reaction [pregna-4,17-diene-3,16-dione results in decreased activity of NR1H4 protein] (PMID 25257666)

Effects on cell and tissue processes:
- the compound results in increased autophagosome assembly, in Stomach, Cell Line, Tumor (PMID 30958899)
- the compound results in decreased cellular metabolic process, in Stomach, Cell Line, Tumor (PMID 30958899)
- the compound results in increased cellular response to DNA damage stimulus, in HCT116 Cells (PMID 19591892)
- the compound results in increased cellular response to DNA damage stimulus, in Hep G2 Cells (PMID 19591892)
- [the compound results in increased negative regulation of mitotic cell cycle] which results in increased G0 to G1 transition, in Stomach, Cell Line, Tumor (PMID 30958899)
- the compound results in decreased glutathione transferase activity, in Erythrocytes (PMID 30091233)
- the compound results in increased negative regulation of cell population proliferation, in HEK293 Cells (PMID 29555536)
- the compound results in increased negative regulation of mitotic cell cycle, in Stomach, Cell Line, Tumor (PMID 30958899)
- [the compound co-treated with Polysorbates co-treated with Emulsifying Agents] affects plasma membrane organization, in Caco-2 Cells (PMID 34417632)
- the compound inhibits the reaction [Verapamil results in increased positive regulation of ATP-dependent activity], in Caco-2 Cells (PMID 34417632)
- the compound results in increased positive regulation of ATP-dependent activity, in Caco-2 Cells (PMID 34417632)
- [the compound co-treated with Polysorbates co-treated with Emulsifying Agents] results in increased positive regulation of cell death, in Caco-2 Cells (PMID 34417632)
- the compound results in increased positive regulation of cell death, in HEK293 Cells (PMID 25257666)
- the compound results in increased positive regulation of cell death, in Caco-2 Cells (PMID 34417632)
- Emulsifying Agents affects the reaction [the compound results in increased positive regulation of cell death], in Caco-2 Cells (PMID 34417632)
- the compound results in increased reactive oxygen species biosynthetic process, in Stomach, Cell Line, Tumor, Intracellular Space (PMID 30958899)
- the compound affects regulation of mitochondrial membrane potential, in Stomach, Cell Line, Tumor, Mitochondria (PMID 30958899)
- the compound results in increased transepithelial transport, in Caco-2 Cells (PMID 34417632)
- [the compound results in increased transepithelial transport] which results in increased secretion of avermectin B(1)a, in Caco-2 Cells (PMID 34417632)
- [Polysorbates co-treated with Emulsifying Agents] affects the reaction [the compound results in increased transepithelial transport], in Caco-2 Cells (PMID 34417632)
- [Polysorbates co-treated with Emulsifying Agents] affects the reaction [[the compound results in increased transepithelial transport] which results in increased secretion of avermectin B(1)a], in Caco-2 Cells (PMID 34417632)

Compound: abamectin (MeSH C048324)
